One subsystem of Yilmaz2016 - Genome scale metabolic model - Caenorhabditis elegans (iCEL1273) (BioModels MODEL1604210000), a genome-scale metabolic model of Caenorhabditis elegans: 7 reactions and 9 genes.

1. cyanide conversion to alpha-Aminopropiononitrile
   Hydrogen cyanide + Acetaldehyde + Ammonium <-> alpha-Aminopropiononitrile + H2O  (cytosol)
   Genes: unknown gene

2. alpha-Aminopropiononitrile aminohydrolase
   alpha-Aminopropiononitrile + 2 H2O <-> L-Alanine + Ammonium  (cytosol)
   Genes: nit-1

3. L-cysteine hydrogen-sulfide-lyase (adding HCN)
   L-Cysteine + Hydrogen cyanide <-> Hydrogen sulfide + Beta cyanoalanine + H+  (mitochondria)
   Genes: cysl-2

4. beta cyanoalanine transport to and from mitochondrion
   Beta cyanoalanine [mitochondria] <-> Beta cyanoalanine [cytosol]
   Genes: ND

5. (5-Glutamyl)-peptide:amino-acid 5-glutamyltransferase
   Beta cyanoalanine + L-Glutamate + H+ <-> gamma-Glutamyl-beta-cyanoalanine + H2O  (cytosol)
   Genes: C53D5.5 or H14N18.4 or T03D8.6 or T19H12.6 or Y7A9A.1 or Y97E10AR.2

6. beta cyanoalanine transport to and from cytosol
   Beta cyanoalanine [extracellular] <-> Beta cyanoalanine [cytosol]
   Genes: ND

Boundary reactions, cytosol, leaves the system: gamma-Glutamyl-beta-cyanoalanine.

Genes: nit-1, C53D5.5, H14N18.4, T03D8.6, T19H12.6, Y7A9A.1, Y97E10AR.2, cysl-2, ND

Subsystem: Cyanoamino acid metabolism